Data on one enzyme class from the literature (BRENDA)
Reaction: UDP-alpha-D-galactose + N-acetyl-alpha-D-glucosaminyl-diphospho-ditrans,octacis-undecaprenol = UDP + beta-D-Gal-(1->4)-alpha-D-GlcNAc-diphospho-ditrans,octacis-undecaprenol

Xu, C.; Liu, B.; Hu, B.; Han, Y.; Feng, L.; Allingham, J.S.; Szarek, W.A. Wang, L.; Brockhausen, I.: Biochemical characterization of UDP-Gal:GlcNAc-pyrophosphate-lipid beta-1,4-Galactosyltransferase WfeD, a new enzyme from Shigella boydii type 14 that catalyzes the second step in O-antigen repeating-unit synthesis (2010), J. Bacteriol., 193, 449-459.
Organisms: Shigella boydii, Shigella boydii B14
Natural substrates and products: UDP-alpha-D-galactose + N-acetyl-alpha-D-glucosaminyl-diphospho-ditrans,octacis-undecaprenol -> UDP + beta-D-Gal-(1->4)-alpha-D-GlcNAc-diphospho-ditrans,octacis-undecaprenol (the O-antigen in the outer membrane of Gram-negative bacteria contains many repeats of an oligosaccharide unit. WfeD catalyzes a step of the repeating-unit assembly in Shigella boydii B14) [Shigella boydii, Shigella boydii B14]
Substrates and products: no activity with: alpha- and beta-anomers of GlcNAc-benzyl, beta-anomers of GlcNBu-benzyl, GlcNAc-naphthyl, GlcNAc-isoquinolinyl, as well as GlcNAc-alpha-OCOCH2-COO(CH2)11-OPh and alpha- and beta-anomers of GlcNAc-(CH2)11-OPh [Shigella boydii, Shigella boydii B14]; UDP-alpha-D-galactose + N-acetyl-alpha-D-glucosaminyl-diphospho-hexadecanol -> UDP + beta-D-Gal-(1->4)-N-acetyl-alpha-D-glucosaminyl-diphospho-hexadecanol (the enzyme requires diphosphate in the acceptor substrate) [Shigella boydii, Shigella boydii B14]; UDP-alpha-D-galactose + N-acetyl-alpha-D-glucosaminyl-diphospho-hexanol -> UDP + beta-D-Gal-(1->4)-N-acetyl-alpha-D-glucosaminyl-diphospho-hexanol (the enzyme requires diphosphate in the acceptor substrate) [Shigella boydii, Shigella boydii B14]; UDP-alpha-D-galactose + N-acetyl-alpha-D-glucosaminyl-diphospho-phenoxyundecanol -> UDP + beta-D-Gal-(1->4)-N-acetyl-alpha-D-glucosaminyl-diphospho-phenoxyundecanol (the synthetic acceptor substrate D-GlcNAc-alpha-PP-(CH2)11-O-Ph is an amphipathic molecule with similarity to the endogenous substrate D-GlcNAc-alpha-diphospho-ditrans,octacis-undecaprenol. The enzyme requires diphosphate in the acceptor substrate, Strict specificity for UDP-D-galactose as donor substrate) [Shigella boydii]; UDP-alpha-D-galactose + N-acetyl-alpha-D-glucosaminyl-diphosphononanol -> UDP + beta-D-Gal-(1->4)-N-acetyl-alpha-D-glucosaminyl-diphosphononanol (the enzyme requires diphosphate in the acceptor substrate) [Shigella boydii, Shigella boydii B14]; UDP-alpha-D-galactose + N-acetyl-alpha-D-glucosaminyl-phospho-phenoxyundecanol -> UDP + beta-D-Gal-(1->4)-N-acetyl-alpha-D-glucosaminyl-phospho-phenoxyundecanol (synthetic acceptor. 11% of the activity with N-acetyl-D-glucosaminyl-alpha-diphospho-phenoxyundecanol) [Shigella boydii]
Metals and ions: Ca2+ (5 mM, highest stimulation of activity in the presence of Mn2+. Ca2+, Pb2+, Ni2+ and Mg2+ are also effective) [Shigella boydii]; Mg2+ (5 mM, highest stimulation of activityN in the presence of Mn2+. Ca2+, Pb2+, Ni2+ and Mg2+ are also effective) [Shigella boydii]; Mn2+ (5 mM, highest stimulation of activity in the presence of Mn2+. Ca2+, Pb2+, Ni2+ and Mg2+ are also effective) [Shigella boydii]; Ni2+ (5 mM, highest stimulation of activity in the presence of Mn2+. Ca2+, Pb2+, Ni2+ and Mg2+ are also effective) [Shigella boydii]; Pb2+ (5 mM, highest stimulation of activity in the presence of Mn2+. Ca2+, Pb2+, Ni2+ and Mg2+ are also effective) [Shigella boydii]
Activators (+): 2-mercaptoethanol (1-30 mM, 4fold-stimulation) [Shigella boydii]; dithiothreitol (0.1-3 mM, about 5fold stimulation) [Shigella boydii]
Inhibitors (-): 4-hydroxyphenylglyoxal (0.2 mM, 50% inhibition) [Shigella boydii]; 5,5'-dithio-bis-2-nitrobenzoic acid (0.2 mM, 85% inhibition) [Shigella boydii]; diethyl dicarbonate (0.2 mM 31% inhibition) [Shigella boydii]; Triton X-100 (as the concentration of Triton X-100 increases from 0 to 0.5% in the reaction mixture, the activity of the enzyme decreases but is maintained at about 60% of the original activity, up to 6% Triton X-100) [Shigella boydii]
KM: 0.1 mM for N-acetyl-alpha-D-glucosaminyl-diphospho-phenoxyundecanol (pH 7, 37°C) [Shigella boydii]; 0.25 mM for UDP-alpha-D-galactose (pH 7, 37°C) [Shigella boydii]
Variants: D99A (highly active mutant enzyme) [Shigella boydii]; E101A (mutant exhibits minimal enzyme activity, greatly reduced enzyme activity in the presence of either Mn2+ or Pb2+) [Shigella boydii]; E103A (highly active mutant enzyme) [Shigella boydii]; K211A (greatly reduced activity, 60fold higher activity in the presence of Pb2+ than in the presence of Mn2+) [Shigella boydii]; R210A (active mutant enzyme) [Shigella boydii]; R212A (active mutant enzyme) [Shigella boydii]
Subunits: x * 30000, SDS-PAGE, calculated from sequence [Shigella boydii]
Molecular weight: 30000 Da (SDS-PAGE) [Shigella boydii]
pH optimum: 7 (assay at) [Shigella boydii]
Temperature optimum: 37 °C (assay at) [Shigella boydii]
Storage: 4°C, the crude enzyme preparation retains at least 60% of the initial activity after storage for up to 9 weeks [Shigella boydii]
Cloning: expressed in Escherichia coli [Shigella boydii]

Enzyme: EC 2.4.1.304: UDP-Gal:alpha-D-GlcNAc-diphosphoundecaprenol beta-1,4-galactosyltransferase.
Class: Transferases > Glycosyltransferases > Hexosyltransferases
Synonyms: UDP-Gal:GlcNAc-pyrophosphate-lipid beta-1,4-galactosyltransferase, UDP-Gal:GlcNAc-R 1,4-Gal-transferase, WfeD
Xu 2010, Names used: UDP-Gal:GlcNAc-pyrophosphate-lipid beta-1,4-galactosyltransferase [Shigella boydii]; UDP-Gal:GlcNAc-R 1,4-Gal-transferase [Shigella boydii]; WfeD [Shigella boydii]